Organism: Bos taurus
Type: enzyme
EC: 3.1.1.23
General function: Involved in acylglycerol lipase activity
Specific function: Lipase that preferentially hydrolysis medium-chain saturated monoacylglycerols including 2-arachidonoylglycerol. Through 2-arachidonoylglycerol degradation may regulate endocannabinoid signaling pathways. May also have a lysophosphatidyl lipase activity with a preference for lysophosphatidylglycerol among other lysophospholipids.

Associated metabolites
Glycerol

Protein: Monoacylglycerol lipase ABHD6 (gene ABHD6, UniProt Q1LZ86, BMDBP01279)